Curated chemical-gene interactions, Comparative Toxicogenomics Database
Organism: Bos taurus

Interactions in context:
- the compound inhibits the reaction [Colforsin results in increased expression of CXCR4 mRNA] (PMID 24784705)

Compound: 4-((3-bromophenyl)amino)-6,7-dimethoxyquinazoline (MeSH C088860)
